Transcription factor: IFNE (interferon epsilon)
Species: Homo sapiens
Database: OmniPath curated transcription factor targets

Targets, with the resources that list them (1):
- IRF7 (interferon regulatory factor 7): KEGG
